Pathway: glycolysis
Organism: Neisseria meningitidis serogroup C (strain 053442)

Class: Carbohydrate degradation

Sub-pathway: pyruvate from D-glyceraldehyde 3-phosphate
Step 2 of 5: Phosphoglycerate kinase, gene pgk (NMCC_0010), UniProt A9LZI3, EC 2.7.2.3
  (2R)-3-phosphoglycerate + ATP = (2R)-3-phospho-glyceroyl phosphate + ADP [RHEA:14801]
  Location: Cytoplasm
  Evidence for the pathway: by sequence model
Step 3 of 5: 2,3-bisphosphoglycerate-dependent phosphoglycerate mutase, gene gpmA (NMCC_1509), UniProt A9M1A2, EC 5.4.2.11
  (2R)-2-phosphoglycerate = (2R)-3-phosphoglycerate [RHEA:15901]
  Function: Catalyzes the interconversion of 2-phosphoglycerate and 3-phosphoglycerate.
  Evidence for the pathway: by sequence model
Step 4 of 5: Enolase, gene eno (NMCC_1198), UniProt A9LZL4, EC 4.2.1.11
  (2R)-2-phosphoglycerate = phosphoenolpyruvate + H2O [RHEA:10164]
  Cofactors: Mg(2+)
  Location: Cytoplasm. Secreted. Cell surface
  Evidence for the pathway: by sequence model
